GMP biosynthesis in Psychromonas ingrahamii (strain DSM 17664 / CCUG 51855 / 37)

Class: Purine metabolism

Sub-pathway: GMP from XMP (L-Gln route)
Step 1 of 1: GMP synthase [glutamine-hydrolyzing], gene guaA (Ping_2949), UniProt A1SYT6, EC 6.3.5.2
  XMP + L-glutamine + ATP + H2O = GMP + L-glutamate + AMP + diphosphate + 2 H(+) [RHEA:11680]
  Function: Catalyzes the synthesis of GMP from XMP.
  Evidence for the pathway: by sequence model
